Organism: Homo sapiens

Steps, following the curated links (steps without a link are placed after those that make their inputs):

Reaction 1: p-CBL:GRB2 binds p-FRS2:activated FGFR4
Reaction: p-Y371-CBL:GRB2 [cytosol] + Activated FGFR4:p-FRS2:p-PTPN11 [plasma membrane] → Activated FGFR4:p-FRS2:p-PPTN11:p-CBL:GRB2 [plasma membrane]
The ubiquitin ligase CBL exists in a complex with GRB2 and is recruited to tyrosine-phosphorylated FRS2 after FGF stimulation. In addition to promoting the ubiquitination, endocytosis, and degradation of the activated receptor complex, recruitment of the p-CBL:GRB2 complex seems to attenuate FGFR signaling by competing with GRB2:SOS1 for binding to the direct GRB2-binding sites on p-FRS2.
Where:
  p-Y371-CBL:GRB2 = complex of p-Y371-CBL, GRB2-1
  p-Y371-CBL: with O4'-phospho-L-tyrosine at 371
  Activated FGFR4:p-FRS2:p-PTPN11 = complex of Activated FGFR4:p-FRS2, p-Y542,Y580-PTPN11
  Activated FGFR4:p-FRS2 = complex of p-6Y-FRS2(1-508), Activated FGFR4
  p-6Y-FRS2(1-508): with O4'-phospho-L-tyrosine at 436, O4'-phospho-L-tyrosine at 196, O4'-phospho-L-tyrosine at 306, O4'-phospho-L-tyrosine at 349, O4'-phospho-L-tyrosine at 392, O4'-phospho-L-tyrosine at 471
  Activated FGFR4 = any of Activated FGFR4 homodimer, Activated FGFR4 bound to FGF19:BetaKlotho
  Activated FGFR4 homodimer = complex of 2 FGFR4-binding FGFs, 2 p-5Y-FGFR4, HS
  FGFR4-binding FGFs = any of FGF1, FGF2(143-288), FGF4, FGF6, FGF8-1, FGF9, FGF16, FGF17-1, FGF18, FGF19, FGF20, GalNAc-T178-FGF23(25-251)
  GalNAc-T178-FGF23(25-251): with O-(N-acetylamino)galactosyl-L-threonine at 178
  p-5Y-FGFR4: with O4'-phospho-L-tyrosine at 643, O4'-phospho-L-tyrosine at 642, O4'-phospho-L-tyrosine at 719, O4'-phospho-L-tyrosine at 754, O4'-phospho-L-tyrosine at 764
  HS = heparan sulfate
  Activated FGFR4 bound to FGF19:BetaKlotho = complex of 2 KLB, 2 FGF19, 2 p-5Y-FGFR4
  p-Y542,Y580-PTPN11: with O4'-phospho-L-tyrosine at 542, O4'-phospho-L-tyrosine at 580
  Activated FGFR4:p-FRS2:p-PPTN11:p-CBL:GRB2 = complex of p-Y371-CBL:GRB2, Activated FGFR4:p-FRS2:p-PTPN11
Evidence (PubMed): 11997436
Follows, from another pathway: Activated FGFR4 phosphorylates PPTN11
Next: step 2

Reaction 2: CBL ubiquitinates FRS2 and FGFR4
Reaction: Activated FGFR4:p-FRS2:p-PPTN11:p-CBL:GRB2 [plasma membrane] + ubiquitin [cytosol] → Ub-Activated FGFR4 complex:Ub-p-FRS2 [plasma membrane]
Catalyst: Activated FGFR4:p-FRS2:p-PPTN11:p-CBL:GRB2 [plasma membrane], ubiquitin protein ligase activity (EC 2.3.2.-)
Grb2 bound to tyrosine phosphorylated FRS2 forms a ternary complex with Cbl through the binding of the SH3 domains of Grb2 to a proline rich region in Cbl. Grb2-mediated recruitment of Cbl results in ubiquitination of FGFR and FRS2. Cbl is a multidomain protein that posses an intrinsic ubiquitin ligase activity and also functions as a platform for recruitment of a variety of signaling proteins. Multiple mechanisms appear to be required for downregulation of FGFR, as internalization of the receptor is reduced but not abolished if recruitment of CBL to FRS2 is compromised by mutation of GRB2-binding sites.
Where:
  ubiquitin = any of RPS27A(1-76), UBA52(1-76), UBB(1-76), UBB(77-152), UBB(153-228), UBC(1-76), UBC(77-152), UBC(153-228), UBC(229-304), UBC(305-380), UBC(381-456), UBC(457-532), UBC(533-608), UBC(609-684)
  Ub-Activated FGFR4 complex:Ub-p-FRS2 = complex of Activated FGFR4:p-FRS2:p-PPTN11:p-CBL:GRB2, ubiquitin
Evidence (PubMed): 11997436, 12815057

Reaction 3: Activated ERK1/2 threonine-phosphorylates FGFR4-associated FRS2
Reaction: Activated FGFR4:FRS2 [plasma membrane] + 8 ATP [cytosol] → Activated FGFR4:p-8T-FRS2 [plasma membrane] + 8 ADP [cytosol]
Catalyst: p-ERK dimer [cytosol], MAP kinase activity (EC 2.7.11.24)
FRS2 has 8 canonical MAPK phosphorylation sites which are phosphorylated by activated ERK1/2 after FGF stimulation. Phosphorylation of these 8 threonine residues counteracts the activating effect of tyrosine phosphorylation of FRS2, although the exact mechanism for this negative regulation is not known. Expression of a version of FRS2 in which the 8 threonine residues are mutated to valine results in enhanced tyrosine phosphorylation of FRS2, enhanced GRB2-SOS1 recruitment and a more sustained MAPK response. The 8 threonine residues are not conserved in FRS3; as a result, signaling through FRS3 complexes do not appear to be subject to this downregulation.
Where:
  Activated FGFR4:FRS2 = complex of FRS2, Activated FGFR4
  Activated FGFR4:p-8T-FRS2 = complex of p-8T-FRS2, Activated FGFR4
  p-8T-FRS2: with O-phospho-L-threonine at 132, O-phospho-L-threonine at 135, O-phospho-L-threonine at 138, O-phospho-L-threonine at 376, O-phospho-L-threonine at 452, O-phospho-L-threonine at 455, O-phospho-L-threonine at 458, O-phospho-L-threonine at 463
  p-ERK dimer = any of phospho-ERK-1 dimer, p-T185,Y187 MAPK1 dimer
  phospho-ERK-1 dimer = complex of 2 p-T202,Y204-MAPK3
  p-T202,Y204-MAPK3: with O-phospho-L-threonine at 202, O4'-phospho-L-tyrosine at 204
  p-T185,Y187 MAPK1 dimer = complex of 2 p-T185,Y187-MAPK1
  p-T185,Y187-MAPK1: with O-phospho-L-threonine at 185, O4'-phospho-L-tyrosine at 187
Evidence (PubMed): 19652666, 18452557, 12419216, 12974390
Follows, from another pathway: p-T,Y MAPKs dimerize

Genes (sub-pathways included) (31): BRAF, CBL, FGF1, FGF16, FGF17, FGF18, FGF19, FGF2, FGF20, FGF23, FGF4, FGF6, FGF8, FGF9, FGFR4, FRS2, GRB2, KLB, MAPK1, MAPK3, MKNK1, PPP2CA, PPP2CB, PPP2R1A, PTPN11, RPS27A, SPRY2, SRC, UBA52, UBB, UBC

Pathway: Negative regulation of FGFR4 signaling
Reactome R-HSA-5654733

Parent pathway: Signaling by FGFR4
Sub-pathways:
- Spry regulation of FGF signaling

Once activated, the FGFR signaling pathway is regulated by numerous negative feedback mechanisms. These include downregulation of receptors through CBL-mediated ubiquitination and endocytosis, ERK-mediated inhibition of FRS2-tyrosine phosphorylation and the attenuation of ERK signaling through the action of dual-specificity phosphatases, IL17RD/SEF, Sprouty and Spred proteins. A number of these inhibitors are themselves transcriptional targets of the activated FGFR pathway.
Evidence (PubMed): 11997436, 20940169, 18452557, 12815057